LncRNAs and IgA nephropathy: underlying molecular pathways and clinical applications
LncRNAs and IgA nephropathy: underlying molecular pathways and clinical applications. Mina Alimohammadi, et al. Clin Exp Med. 2025 May 6;25(1). PMC12055897, F2

The role of lncRNAs in the regulation of JNK signaling pathway

Candidate Homo sapiens genes, from OCR of the figure and alias matching: JUN, PTEN, LINC00958
